Decellularised spinal cord matrix manipulates glial niche into repairing phase via serglycin‐mediated signalling pathway
Decellularised spinal cord matrix manipulates glial niche into repairing phase via serglycin‐mediated signalling pathway. Sheng Zhang, et al. Cell Prolif. 2023 Sep;56(9):e13429. PMC10472524, F7

A model to show the proposed mechanism of decellularised spinal cord matrix (DSCM)‐manipulated glial cell niche during DSCM‐driven spinal cord injury (SCI) repair process and the defined SCI repairing niche construction. EMT, epithelial‐to‐mesenchymal transition; HUVEC, human umbilical vein endothelial cell; NPC, neural progenitor cell; SRGN, serglycin.

Candidate Homo sapiens genes, from OCR of the figure and alias matching: CORD1, AKT1, AKT2, AKT3, SRGN, ITK, SLC22A3, CD44, NPC1, NFKBIA, CCL3
